Organism: Bos taurus
Type: enzyme
EC: 2.4.1.102
General function: Involved in beta-1,3-galactosyl-O-glycosyl-glycoprotein
Specific function: Glycosyltransferase that catalyzes the transfer of an N-acetylglucosamine moiety onto mucin-type core 1 O-glycan to form the branched mucin-type core 2 O-glycan. Mucin-type core 2 O-glycans play an important role in leukocyte extravasation as they serve as scaffolds for the display of the selectin ligand sialyl Lewis X by leukocytes.

## Pathways
Protein glycosylation; Protein modification

## Associated metabolites
Uridine diphosphate-N-acetylglucosamine

Protein: Beta-1,3-galactosyl-O-glycosyl-glycoprotein beta-1,6-N-acetylglucosaminyltransferase (gene GCNT1, UniProt Q92180, BMDBP01296)